MNXR167108: reaction in the MetaNetX namespace

Reaction: 1-hexadecanoyl-sn-glycero-3-phospho-(1'-sn-glycerol) + (9Z,12Z)-octadecadienoyl-CoA = CoA + 1-hexadecanoyl-2-(9Z,12Z-octadecadienoyl)-sn-glycero-3-phospho-(1'-sn-glycerol)
Mass and charge balanced.
Compounds:
- 1-hexadecanoyl-sn-glycero-3-phospho-(1'-sn-glycerol) (MNXM6605; chebi:75158), C22H44O9P, charge -1, SMILES CCCCCCCCCCCCCCCC(=O)OC[C@@H](O)COP(=O)([O-])OC[C@@H](O)CO
- (9Z,12Z)-octadecadienoyl-CoA (MNXM735506; chebi:57383), C39H62N7O17P3S, charge -4, SMILES CCCCC/C=C\C/C=C\CCCCCCCC(=O)SCCNC(=O)CCNC(=O)[C@H](O)C(C)(C)COP(=O)([O-])OP(=O)([O-])OC[C@H]1O[C@@H](N2C=NC3=C2N=CN=C3N)[C@H](O)[C@@H]1OP(=O)([O-])[O-]
- CoA (MNXM727276; chebi:57287), C21H32N7O16P3S, charge -4, SMILES CC(C)(COP(=O)([O-])OP(=O)([O-])OC[C@H]1O[C@@H](N2C=NC3=C2N=CN=C3N)[C@H](O)[C@@H]1OP(=O)([O-])[O-])[C@@H](O)C(=O)NCCC(=O)NCCS
- 1-hexadecanoyl-2-(9Z,12Z-octadecadienoyl)-sn-glycero-3-phospho-(1'-sn-glycerol) (MNXM73664; chebi:72840), C40H74O10P, charge -1, SMILES CCCCC/C=C\C/C=C\CCCCCCCC(=O)O[C@H](COC(=O)CCCCCCCCCCCCCCC)COP(=O)([O-])OC[C@@H](O)CO

The same reaction in each source database:
- Rhea 35895: 1-hexadecanoyl-sn-glycero-3-phospho-(1'-sn-glycerol) + (9Z,12Z)-octadecadienoyl-CoA = 1-hexadecanoyl-2-(9Z,12Z-octadecadienoyl)-sn-glycero-3-phospho-(1'-sn-glycerol) + CoA
